A drug

[Properties]
Formula: C15H21N3O2
Exact mass: 275.1634
Mol weight: 275.35
Source: Physostigma venenosum

[Efficacy]
Acetylcholinesterase inhibitor (ophthalmic)

[Targets]
ACHE

[Pathways of the targets]
Cholinergic synapse (hsa04725)

[Class]
Neuropsychiatric agent
DG01595  Cholinesterase inhibitor
DG01593  Acetylcholinesterase inhibitor
Ophthalmic agent
DG03201  Intraocular pressure lowering agent

Name of this drug: Physostigmine (USP)
KEGG drug D00196
Also called: Eserine (TN)

[Classification]
Anatomical Therapeutic Chemical (ATC) classification > S SENSORY ORGANS > S01 OPHTHALMOLOGICALS > S01E ANTIGLAUCOMA PREPARATIONS AND MIOTICS > S01EB Parasympathomimetics > S01EB05 Physostigmine
Anatomical Therapeutic Chemical (ATC) classification > V VARIOUS > V03 ALL OTHER THERAPEUTIC PRODUCTS > V03A ALL OTHER THERAPEUTIC PRODUCTS > V03AB Antidotes > V03AB19 Physostigmine
Drug groups > Neuropsychiatric agent > DG01595  Cholinesterase inhibitor > DG01593  Acetylcholinesterase inhibitor > DG01132  Physostigmine
Drug groups > Ophthalmic agent > DG03201  Intraocular pressure lowering agent > DG01132  Physostigmine
Target-based classification of drugs > Enzymes > Hydrolases (EC3) > Carboxylic-ester hydrolases > ACHE

[Comment]
Reversible cholinesterase inhibitor
Same as: C06535
ATC code: S01EB05 V03AB19
Chemical structure group: DG01132

[Cross-references]
CAS: 57-47-6
PubChem: 7847264
ChEBI: 27953
LigandBox: D00196
NIKKAJI: J4.579I
